tetrachlorodian
Rattus norvegicus, Comparative Toxicogenomics Database, MeSH C041181

Tetrachlorodian affects the expression of mRNA:
- Akt1, Ccnd1, Esr1, Fkbp1a, Fos, Foxo1, Gnrh1, Gper1, Mapk1, Mapk6, Myc, Pa2g4, Pdzk1, Pgr, Srf (PMID 37992829)

Tetrachlorodian results in increased expression of mRNA:
- Egfr, Elk1, Fshr, Kiss1, Lhcgr, Mapk3, Mapk8 (PMID 37992829)

Tetrachlorodian results in increased expression of protein:
- Fshb, Gnrh1, Lhb (PMID 37992829)

Tetrachlorodian results in increased acetylation of protein:
- Akt1, Creb1 (PMID 31332466)

Tetrachlorodian results in decreased activity of protein:
- Oga (PMID 31332466)

Interactions in context:
- tetrachlorodian inhibits the reaction [Triiodothyronine, Reverse binds to P4HB protein] (PMID 16617682)
